Caption: Metabolic network of homocysteine in P. pastoris GS115 strain. The illustration represents the homocysteine recycling and the transsulfuration pathway. Solid lines indicate reactions that are common in both yeast and mammals, whereas dotted lines are unique to yeast.
Paper: Enhancing the production of S-adenosyl-L-methionine in Pichia pastoris GS115 by metabolic engineering. Ping Yu, et al. AMB Express. 2012;2:57-57. PMC3533888, F1
Pathway figure: Metabolic network of homocysteine in P
